A lipid-related gene of Macaca mulatta (LIPID MAPS Proteome Database).

EC Number: 2.3.1.12
Catalytic Activity: Acetyl-CoA + enzyme N(6)-(dihydrolipoyl)lysine = CoA + enzyme N(6)-(S-acetyldihydrolipoyl)lysine.
Cofactor: Note=Binds 1 lipoyl cofactor covalently. ;
Cofactor: Note=Binds 2 lipoyl cofactors covalently. ;
Cofactor: Note=Binds 3 lipoyl cofactors covalently. ;
Function: The pyruvate dehydrogenase complex catalyzes the overall conversion of pyruvate to acetyl-CoA and CO(2).
Similarity: Belongs to the 2-oxoacid dehydrogenase family.
Similarity: Contains 2 lipoyl-binding domains.
Subcellular Location: Mitochondrion matrix
KEGG pathways: Carbon metabolism; Citrate cycle (TCA cycle); Glycolysis / Gluconeogenesis; Metabolic pathways; Pyruvate metabolism; Pyruvate oxidation, pyruvate => acetyl-CoA
GO function: dihydrolipoyllysine-residue acetyltransferase activity (IEA)
GO process: pyruvate metabolic process (IEA)
GO component: mitochondrial matrix (IEA); pyruvate dehydrogenase complex (IEA)
Domains: 2-oxo acid dehydrogenase, lipoyl-binding site; 2-oxoacid dehydrogenase acyltransferase, catalytic domain; Biotin/lipoyl attachment; Chloramphenicol acetyltransferase-like domain; Dihydrolipoyllysine-residue acetyltransferase component of pyruvate dehydrogenase complex; E3-binding domain; Single hybrid motif

Together, these records describe DLAT, dihydrolipoamide S-acetyltransferase (Macaca mulatta).